# Scopoletin + NADPH + Oxygen + H+ <=> Fraxetin + NADP+ + H2O
KEGG reaction R12878

Equation
Scopoletin + NADPH + Oxygen + H+ <=> Fraxetin + NADP+ + H2O

Compounds
* H2O (C00001, H2O)
* NADPH (C00005, C21H30N7O17P3)
* NADP+ (C00006, C21H29N7O17P3)
* Oxygen (C00007, O2)
* H+ (C00080, H)
* Scopoletin (C01752, C10H8O4)
* Fraxetin (C09265, C10H8O5)

Substrate-product pairs
* Scopoletin / Fraxetin (RC00236)

Pathways
* Biosynthesis of various plant secondary metabolites (map00999)
* Biosynthesis of secondary metabolites (map01110)

Enzymes
* (EC 1.14.14.-)

Orthologs
* cytochrome P450 family 71 subfamily AZ (CYP71AZ, K25523)

References
* Krieger C et al. The CYP71AZ P450 Subfamily: A Driving Factor for the Diversification of Coumarin  Biosynthesis in Apiaceous Plants. Front Plant Sci 9:820 (2018) PMID:29971079
